MNXR180279: dimethylamine:electron-transferring flavoprotein oxidoreductase

Reaction: formaldehyde (MNXM1364673) + Reduced electron-transferring flavoprotein (MNXM162270) + methylamine (MNXM255) = Oxidized-Flavoproteins (MNXM729102) + dimethylamine (MNXM796) + H2O (WATER)
Not balanced or not checked.
EC numbers: 1.5.8.1 (dimethylamine dehydrogenase)

The same reaction in each source database:
- ModelSEED rxn33159 (dimethylamine:electron-transferring flavoprotein oxidoreductase; rxn656_c): H2O + (CH3)2NH + Oxidized-Flavoproteins = Formaldehyde + 2 H+ + Methanamine + Reduced electron-transferring flavoprotein
- ModelSEED rxn33176 (dimethylamine:electron-transferring flavoprotein oxidoreductase; rxn656_x): H2O + (CH3)2NH + Oxidized-Flavoproteins = Formaldehyde + 2 H+ + Methanamine + Reduced electron-transferring flavoprotein
- ModelSEED rxn33184 (dimethylamine:electron-transferring flavoprotein oxidoreductase; rxn656_p): H2O + (CH3)2NH + Oxidized-Flavoproteins = Formaldehyde + 2 H+ + Methanamine + Reduced electron-transferring flavoprotein
